Zfp583: innate immunity interactions
Curated in InnateDB. Organism: Mus musculus.

Complex of 45 interactors (physical association; Oasl1 dna, Irf7 dna, Fgl2 dna, Ccl5 dna, Edil3 dna, Hist1h2bb dna, Il10 dna, Rsad2 dna, Ccrn4l dna, Mx1 dna, Cd72 dna, Ifih1 dna, Cmpk2 dna, Zfp583 dna, Cbr2 dna, Oas3 dna, Mx2 dna, Gpr85 dna, Ifi27l2a dna, Bank1 dna, Olfr1230 dna, Oasl2 dna, Il27 dna, Stard6 dna, Ddx60 dna, Ddhd1 dna, Nusap1 dna, Nt5c3 dna, Rtp4 dna, Mrto4 dna, Cenpw dna, Htr2a dna, Siglec1 dna, Fbxo39 dna, Rad51 dna, Usp18 dna, Cdkn2c dna, Rdh14 dna, Plk1 dna, Ddx58 dna, Gm5129 dna, Dhx58 dna). chromatin immunoprecipitation assay, macrophage, bone marrow, PMID 22982991